# TMPRSS11E
Organism: Homo sapiens
Identifier: Q9UL52
Protein name: Transmembrane protease serine 11E

Regulation collected from pathway and interaction resources:
AR (Androgen receptor) regulates transcription of TMPRSS11E [HTRIdb; PMID 20610535]
FOXP3 (Forkhead box protein P3) regulates transcription of TMPRSS11E [HTRIdb; PMID 20554955]

Intercellular roles and location: cell surface, cell surface enzyme, cell surface peptidase, ecm, plasma membrane, secreted, transmembrane, transmembrane predicted